Organism: Ralstonia
Source: RegPrecise 3
Regulator type: Transcription factor
Regulation mode: repressor
Genomes: Cupriavidus taiwanensis (9 genes); Ralstonia eutropha JMP134 (9 genes); Ralstonia metallidurans CH34 (8 genes); Ralstonia solanacearum GMI1000 (9 genes); Ralstonia eutropha H16 (9 genes); Ralstonia pickettii 12J (9 genes)
Most common sites: ATACTTGACGGAAACGATCAAGTAT, GTAGTTGACTGAATTAGTCGGGTAC, ATACTTGAGCAAAACGATCAGGTAT, GTAGTTGACTGAAATAGTCGGGTAC, GTACTTGACTGATTTAGTCGGAAAA, ATACTCGACCGAAATCCTCAAGTAT

Regulated gene orthologs, most conserved first:
- iscR (Iron-sulfur cluster regulator IscR): 6 of 6 genomes (RALTA_A1138, Reut_A1057, Rmet_1024, RS04257, H16_A1157, Rpic_0883)
- iscS (Cysteine desulfurase (EC 2.8.1.7), IscS subfamily): 6 of 6 genomes (RALTA_A1139, Reut_A1058, Rmet_1025, RSc1019, H16_A1158, Rpic_0884)
- iscU (Iron-sulfur cluster assembly scaffold protein IscU): 6 of 6 genomes (RALTA_A1140, Reut_A1059, Rmet_1026, RSc1020, H16_A1159, Rpic_0885)
- iscA (Iron binding protein IscA for iron-sulfur cluster assembly): 6 of 6 genomes (RALTA_A1141, Reut_A1060, Rmet_1027, RS04236, H16_A1160, Rpic_0886)
- hscB (Chaperone protein HscB): 6 of 6 genomes (RALTA_A1143, Reut_A1062, Rmet_1028, RSc1023, H16_A1162, Rpic_0888)
- hscA (Chaperone protein HscA): 6 of 6 genomes (RALTA_A1144, Reut_A1063, Rmet_1029, RSc1024, H16_A1163, Rpic_0889)
- fdx (ferredoxin, 2Fe-2S type, ISC system): 6 of 6 genomes (RALTA_A1145, Reut_A1064, Rmet_1030, RSc1025, H16_A1164, Rpic_0890)
- yhfJ (putative Fe-S cluster assembly protein): 6 of 6 genomes (RALTA_A1146, Reut_A1065, Rmet_1031, RS04227, H16_A1165, Rpic_0891)
- RSc1022 (hypothetical protein): 5 of 6 genomes (RALTA_A1142, Reut_A1061, RS04245, H16_A1161, Rpic_0887)

Regulog: IscR - Ralstonia
Biological process: Iron-sulfur cluster biogenesis
Effector: Iron-sulfur cluster redox state
Regulator family: Rrf2
